Metabolic subnetwork extractions obtained using the webserver MetExplore (www.metexplore.fr) showing the metabolic pathways modulated by BPA perinatal exposure in PND21 mice: (A) 0.025-μg/kg bw/d vs control and (B) 25-μg/kg bw/d vs control
Bisphenol A Exposure Disrupts Neurotransmitters Through Modulation of Transaminase Activity in the Brain of Rodents. Daniel Zalko, et al. Endocrinology. 2016 May;157(5):1736-1739. PMC4870873, F2

Metabolic subnetwork extractions obtained using the webserver MetExplore (www.metexplore.fr) showing the metabolic pathways modulated by BPA perinatal exposure in PND21 mice: (A) 0.025-μg/kg bw/d vs control and (B) 25-μg/kg bw/d vs control. The “+” dots represent the identified metabolites that were increased, the “−” dots represent the identified metabolites that were decreased, and the white dots represent the metabolites predicted to be involved in the corresponding biochemical pathway. The gray boxes are the enzymes catalyzing the reactions linking substrates and products. Metabolites: M1, (S)-2-[5-amino-1-(5-phospho-D-ribosyl)imidazole-4-carboxamido]succinate; M2, 5-amino-1-(5-phospho-D-ribosyl)imidazole-4-carboxamide. Enzymes: (1), phospho-ribosyl-amino-imidazole-succino-carboxamide synthase; (2), phospho-ribosyl-amino-imidazole-succino-carboxamide formyltransferase.
